# Omega-3 and omega-6 fatty acids [media] (Omega-3andomega-6fattyacids_media)

LIPID MAPS Pathway Editor map (mouse macrophage lipidomics).

GP => alpha-linolenic acid; enzyme: Pla2g4a/Pla2g4b/Pla2g5/Pla2g6
GP => Linoleic acid; enzyme: Pla2g4a/Pla2g4b/Pla2g5/Pla2g6
GP => Arachidonic acid; enzyme: Pla2g4a/Pla2g4b/Pla2g5/Pla2g6
From the diet => alpha-linolenic acid
alpha-linolenic acid => Stearidonic acid; enzyme: Fads2
Stearidonic acid => 8Z,11Z,14Z,17Z-ETA; enzyme: Elovl5/Fasn/Gpsn2
8Z,11Z,14Z,17Z-ETA => 5,8,11,14,17-eicosapentaenoic acid; enzyme: Fads1
alpha-linolenic acid => 11,14,17-eicosatrienoic acid
5,8,11,14,17-eicosapentaenoic acid => 7,10,13,16,19-docosapentaenoic acid; enzyme: Elovl2/Fasn/Gpsn2
7,10,13,16,19-docosapentaenoic acid => DHA
6Z,9Z,12Z,15Z,18Z,21Z-THA => DHA; enzyme: Acaa1a/Acox1/Acox3/Hadha
7,10,13,16,19-docosapentaenoic acid => 9Z,12Z,15Z,18Z,21Z-TPA; enzyme: Elovl2/Fasn/Gpsn2
9Z,12Z,15Z,18Z,21Z-TPA => 6Z,9Z,12Z,15Z,18Z,21Z-THA; enzyme: Fads2
Arachidonic acid => 7Z,10Z,13Z,16Z-docosatetraenoic acid; enzyme: Elovl2/Fasn/Gpsn2
7Z,10Z,13Z,16Z-docosatetraenoic acid => 4Z,7Z,10Z,13Z,16Z-DPA
7Z,10Z,13Z,16Z-docosatetraenoic acid => 9Z,12Z,15Z,18Z-TTA; enzyme: Elovl2/Fasn/Gpsn2
9Z,12Z,15Z,18Z-TTA => 6Z,9Z,12Z,15Z,18Z-TPA; enzyme: Fads2
6Z,9Z,12Z,15Z,18Z-TPA => 4Z,7Z,10Z,13Z,16Z-DPA; enzyme: Acaa1a/Acox1/Acox3/Hadha
From the diet => Linoleic acid
bishomo-gamma-linolenic acid => Arachidonic acid; enzyme: Fads1
Linoleic acid => gamma-linolenic acid; enzyme: Fads2
gamma-linolenic acid => bishomo-gamma-linolenic acid; enzyme: Elovl5/Fasn/Gpsn2
Linoleic acid => 11,14-eicosadienoic acid